Organism: Thermotoga sp. (strain RQ2)

Sub-pathway: deamido-NAD(+) from nicotinate D-ribonucleotide
Step 1 of 1: Probable nicotinate-nucleotide adenylyltransferase, gene nadD (TRQ2_0850), UniProt B1LA54, EC 2.7.7.18
  nicotinate beta-D-ribonucleotide + ATP + H(+) = deamido-NAD(+) + diphosphate [RHEA:22860]
  Evidence for the pathway: by sequence model

Sub-pathway: iminoaspartate from L-aspartate (dehydrogenase route)
Step 1 of 1: L-aspartate dehydrogenase, gene nadX (TRQ2_1186), UniProt B1LB32, EC 1.4.1.21
  L-aspartate + NADP(+) + H2O = oxaloacetate + NH4(+) + NADPH + H(+) [RHEA:11784]
  L-aspartate + NAD(+) + H2O = oxaloacetate + NH4(+) + NADH + H(+) [RHEA:11788]
  Function: Specifically catalyzes the NAD or NADP-dependent dehydrogenation of L-aspartate to iminoaspartate.
  Evidence for the pathway: by sequence model

Sub-pathway: quinolinate from iminoaspartate
Step 1 of 1: Quinolinate synthase, gene nadA (TRQ2_1185), UniProt B1LB31, EC 2.5.1.72
  iminosuccinate + dihydroxyacetone phosphate => quinolinate + phosphate + 2 H2O + H(+) [RHEA:25888]
  Cofactors: [4Fe-4S] cluster
  Location: Cytoplasm
  Evidence for the pathway: by sequence model

Pathway: NAD(+) biosynthesis (cofactor biosynthesis) in Thermotoga sp. (strain RQ2).
